A KEGG ortholog group

Functional classification:
- KEGG Orthology (KO) > Brite Hierarchies > Protein families: genetic information processing > Mitochondrial biogenesis
- Mitochondrial biogenesis > Mitochondrial DNA transcription, translation, and replication factors > Mitochondrial transcription and translation factors > Other mitochondrial DNA transcription and translation factors

The ortholog described above: protein PET111, mitochondrial
KEGG ortholog K17667
Symbol: PET111

Genes in model organisms:
- Saccharomyces cerevisiae (budding yeast): PET111

Cross-references:
- GO: 0045182

References:
- Green-Willms NS et al. Pet111p, an inner membrane-bound translational activator that limits expression of the Saccharomyces cerevisiae mitochondrial gene COX2. J Biol Chem 276:6392-7 (2001) doi:10.1074/jbc.M009856200
